Curated chemical-gene interactions, Comparative Toxicogenomics Database
Organism: Mus musculus

The compound results in decreased expression of mRNA:
- C1qa, C4b, Csprs, Ctss, Cxcl14, Gfap, Lyz1, Pah, Skap2 (PMID 19555370)

Interactions in context:
- the compound inhibits the reaction [Acetaminophen results in decreased expression of GSR protein] (PMID 26265018)
- IDH2 protein mutant form results in increased abundance of the compound (PMID 27469509)
- Triazines inhibits the reaction [IDH2 protein mutant form results in increased abundance of the compound] (PMID 27469509)
- the compound inhibits the reaction [Cadmium results in increased expression of PINK1] (PMID 25464205)
- the compound inhibits the reaction [Cadmium results in increased expression of PRKN] (PMID 25464205)
- the compound inhibits the reaction [SLC22A27 protein alternative form results in increased uptake of Carnitine] (PMID 20332632)

Effects on cell and tissue processes:
- the compound inhibits the reaction [Methamphetamine results in decreased alpha-tubulin acetylation], in Brain, Endothelial Cells, Cell Line, Transformed (PMID 25703822)
- [Benzene affects carnitine metabolic process] which results in decreased abundance of the compound, in Serum (PMID 38866309)
- [Doxorubicin affects carnitine metabolic process] which affects the abundance of the compound, in Serum (PMID 36587877)
- IGF2BP1 protein inhibits the reaction [[Benzene affects carnitine metabolic process] which results in decreased abundance of the compound], in Serum (PMID 38866309)
- [shuanghuang shengbai affects carnitine metabolic process] which affects the abundance of the compound, in Serum (PMID 36933457)
- [sodium p-perfluorous nonenoxybenzene sulfonate affects carnitine metabolic process] which results in decreased abundance of the compound, in Serum (PMID 35377151)
- the compound inhibits the reaction [Acetaminophen results in increased glutathione metabolic process], in Liver (PMID 26265018)
- the compound inhibits the reaction [[Acetaminophen results in increased glutathione metabolic process] which results in decreased abundance of Glutathione], in Liver (PMID 26265018)
- the compound inhibits the reaction [[Acetaminophen results in increased nitrate metabolic process] which results in increased abundance of Nitrites], in Liver (PMID 26265018)
- the compound inhibits the reaction [Acetaminophen results in decreased positive regulation of glutathione peroxidase activity], in Liver (PMID 26265018)
- the compound inhibits the reaction [Acetaminophen results in increased positive regulation of reactive oxygen species biosynthetic process], in Liver (PMID 26265018)
- the compound inhibits the reaction [Acetaminophen results in decreased positive regulation of superoxide dismutase activity], in Liver (PMID 26265018)
- the compound inhibits the reaction [Cadmium affects regulation of mitochondrial membrane potential], in Brain (PMID 25464205)
- [aristolochic acid I affects regulation of primary metabolic process] which results in decreased abundance of the compound, in Testis (PMID 31009690)

Compound: Acetylcarnitine (MeSH D000108)
